rest (ZFIN:ZDB-GENE-080415-1)
Organism: Danio rerio
Type: Gene Ontology causal activity model

Annotated activities:
- rest acts causally upstream of or within neuron migration [PMID 21521740]
- rest acts causally upstream of or within negative regulation of gene expression [PMID 22951640]
- rest acts causally upstream of or within branchiomotor neuron axon guidance [PMID 22951640]
- rest acts causally upstream of or within smoothened signaling pathway (part of dorsal/ventral neural tube patterning) [PMID 20122919]
- rest acts causally upstream of or within facial nucleus development [PMID 25769695]
- rest acts causally upstream of or within motor neuron migration [PMID 25769695]
- rest acts causally upstream of or within negative regulation of neuron maturation [PMID 25769695]
- rest acts causally upstream of or within facial nerve morphogenesis [PMID 22951640]
- rest acts causally upstream of or within negative regulation of smoothened signaling pathway [PMID 20122919]
- rest acts causally upstream of or within neuron maturation [PMID 25769695]
- rest acts causally upstream of or within locomotory behavior [PMID 27605615]
- rest acts causally upstream of or within not neurogenesis [PMID 22951640]